RHEA:71155: (E)-caffeoylpyruvate + H2O = (E)-caffeate + pyruvate + H(+)

Left side:
- (E)-caffeoylpyruvate: CHEBI:190290; formula C12H9O6, charge -1; SMILES O=C(/C=C/c1ccc(O)c(O)c1)/C=C(/O)C(=O)[O-]
- H2O [water]: CHEBI:15377; formula H2O, charge 0; SMILES O
Right side:
- (E)-caffeate [trans-caffeate]: CHEBI:57770; formula C9H7O4, charge -1; SMILES O=C([O-])/C=C/c1ccc(O)c(O)c1
- pyruvate: CHEBI:15361; formula C3H3O3, charge -1; SMILES CC(=O)C(=O)[O-]
- H(+) [hydron]: CHEBI:15378; formula H, charge 1; SMILES [H+]
Reaction SMILES (left to right): O=C(/C=C/C1=CC(O)=C(O)C=C1)/C=C(/O)C(=O)[O-].[H]O[H]>>O=C([O-])/C=C/C1=CC(O)=C(O)C=C1.CC(=O)C(=O)[O-].[H+]
Status: approved, chemically balanced.
Cross-references: MetaCyc RXN-19086

Enzymes curated in Swiss-Prot (1 proteins, 1 organisms):
- Neonothopanus nambi (Agaricus nambi): cph, Caffeoylpyruvate hydrolase (A0A3G9JYJ6; physiological direction left-to-right; experimental; PMID:28508049)

Literature: PMID:30478037, PMID:28508049
